Pathway figure: Hypothesized molecular pathophysiology of WS
Paper: Wolfram Syndrome: A Case Report and Review of Clinical Manifestations, Genetics Pathophysiology, and Potential Therapies. N. B. Toppings, et al. Case Rep Endocrinol. 2018;2018:9412676. PMC5932515, F1

Caption: Hypothesized molecular pathophysiology of WS. Under situations of stress, such as hyperglycaemia and elevated free fatty acids levels, unfolded and misfolded proteins accumulate []. Endoplasmic reticulum (ER) transmembrane proteins sense the stress and activate the unfolded protein response (UPR) []. The UPR may culminate in either an adaptive response which decreases the workload on the ER or a maladaptive response (as occurs in chronic hyperglycaemia or WS) which culminates in cellular apoptosis []. Ⓐ In healthy cells, the transmembrane protein (WFS1) complexes with activating transcription factor-6 (ATF-6) and directs ATF-6 to ubiquitin-mediated proteasome degradation []. This serves to negatively regulate the UPR []. In WFS1 deficient cells ATF-6 is no longer under negative inhibition and is permitted to constitutively activate genes that promote cellular apoptosis and decrease insulin gene expression []. Ⓑ ER calcium channels, such as the ryanodine receptor (RyR), but most importantly the inositol triphosphate receptor (IP3R), permit efflux of calcium from the ER to the cytosol [, ]. It is believed that increased cytoplasmic calcium levels activate the calcium-dependent protease, calpain-2, which promotes cellular apoptosis [, ]. Potential therapeutic targets include molecules which inhibit calcium efflux from the ER, such as dantrolene, via inhibition of the RyR [], and rapamycin and pioglitazone, via inhibition of IP3R []. In neuronal WS models, cytosolic calcium appears to be increased under resting conditions and reduced under stimulated conditions []. This disruption in cytoplasmic calcium homeostasis also dysregulates mitochondrial dynamics which leads to lower ATP levels []. This is thought to hinder neuronal development and survival []. Ⓒ Under periods of ER stress, pancreatic ER kinase (PERK), a transmembrane ER protein, becomes activated and through the action of protein kinase A (PKA) and cyclic-AMP (cAMP) results in the phosphorylation of translation initiation factor 2α (eIF2α) (not shown) []. This in turn results in increased production of activating transcription factor 4 (ATF4) which increases the expression of genes for ER stress recovery [, , ]. Furthermore, phosphorylated eIF2α leads to decreased overall protein synthesis and therefore to reduction in the ER protein load (not shown) []. Glucagon-like peptide-1 receptor (GLP-1R) activation, acting downstream of PERK, decreases the phosphorylation of eIF2α via the PKA/cAMP pathway, in order to ameliorate the decrease in protein synthesis that would otherwise occur (not shown) [, ]. This mechanism of action of GLP-1R activity facilitates a faster resumption of protein synthesis following ER stress (not shown) [, ].
